RHEA:35511: glycyrrhetaldehyde + reduced [NADPH--hemoprotein reductase] + O2 = glycyrrhetinate + oxidized [NADPH--hemoprotein reductase] + H2O + 2 H(+)

Left side:
- glycyrrhetaldehyde: CHEBI:71577; formula C30H46O3, charge 0; SMILES CC1(C)[C@@H](O)CC[C@]2(C)[C@H]3C(=O)C=C4[C@@H]5C[C@@](C)(C=O)CC[C@]5(C)CC[C@@]4(C)[C@]3(C)CC[C@@H]12
- reduced [NADPH--hemoprotein reductase]: GENERIC:11964; reactive part FMNH2 (CHEBI:57618)
- O2 [dioxygen]: CHEBI:15379; formula O2, charge 0; SMILES O=O
Right side:
- glycyrrhetinate: CHEBI:17573; formula C30H45O4, charge -1; SMILES CC1(C)[C@@H](O)CC[C@]2(C)[C@H]3C(=O)C=C4[C@@H]5C[C@@](C)(C(=O)[O-])CC[C@]5(C)CC[C@@]4(C)[C@]3(C)CC[C@@H]12
- oxidized [NADPH--hemoprotein reductase]: GENERIC:11965; reactive part FMN (CHEBI:58210)
- H2O [water]: CHEBI:15377; formula H2O, charge 0; SMILES O
- 2 x H(+) [hydron]: CHEBI:15378; formula H, charge 1; SMILES [H+]
Reaction SMILES (left to right): [H][C@]12C(=O)C=C3[C@]4([H])C[C@@](C)(C=O)CC[C@]4(C)CC[C@@]3(C)[C@]1(C)CC[C@@]1([H])C(C)(C)[C@@H](O)CC[C@]21C.CC1=C(C)C=C2C(=C1)NC1=C(NC(=O)NC1=O)N2C[C@H](O)[C@H](O)[C@H](O)COP(=O)([O-])[O-].O=O>>[H][C@]12C(=O)C=C3[C@]4([H])C[C@@](C)(C(=O)[O-])CC[C@]4(C)CC[C@@]3(C)[C@]1(C)CC[C@@]1([H])C(C)(C)[C@@H](O)CC[C@]21C.CC1=C(C)C=C2C(=C1)/N=C1/C(=O)[N-]C(=O)N=C1N2C[C@H](O)[C@H](O)[C@H](O)COP(=O)([O-])[O-].[H]O[H].[H+].[H+]
Status: approved, chemically balanced.
Cross-references: MetaCyc RXN-13494; KEGG R10315
Comment: RHEA:35511 part of RHEA:35499.

Enzymes curated in Swiss-Prot (1 proteins, 1 organisms):
- Glycyrrhiza uralensis (Chinese licorice) (Glycyrrhiza shiheziensis): CYP72A154, 11-oxo-beta-amyrin 30-oxidase (H1A988; experimental; PMID:22128119)

Literature: PMID:22128119
